13-methyl-3-oxo-tetra-decanoyl-ACP (cpd11537) in ModelSEED biochemistry

formula C26H47N2O9PRS, charge -1, mass 595.0

Formed in:
- Malonyl-acyl-carrierprotein- + 11-methyl-dodecanoyl-ACP <=> CO2 + ACP + 13-methyl-3-oxo-tetra-decanoyl-ACP (rxn05400, EC 2.3.1.0)
Consumed in:
- NADPH + H+ + 13-methyl-3-oxo-tetra-decanoyl-ACP <=> NADP + 13-methyl-3-hydroxy-tetra-decanoyl-ACP (rxn05401, EC 1.1.1.0)